RHEA:33999: zymosterol = 5alpha-cholesta-7,24-dien-3beta-ol

Left side:
- zymosterol: CHEBI:18252; formula C27H44O, charge 0; SMILES CC(C)=CCC[C@@H](C)[C@H]1CC[C@H]2C3=C(CC[C@]12C)[C@@]1(C)CC[C@H](O)C[C@@H]1CC3
Right side:
- 5alpha-cholesta-7,24-dien-3beta-ol [5α-cholesta-7,24-dien-3β-ol]: CHEBI:16290; formula C27H44O, charge 0; SMILES CC(C)=CCC[C@@H](C)[C@H]1CC[C@H]2C3=CC[C@H]4C[C@@H](O)CC[C@]4(C)[C@H]3CC[C@]12C
Reaction SMILES (left to right): [H][C@@]12CCC3=C(CC[C@@]4(C)[C@@]3([H])CC[C@]4([H])[C@H](C)CCC=C(C)C)[C@@]1(C)CC[C@H](O)C2>>[H][C@@]12C/C=C3\[C@]([H])(CC[C@@]4(C)[C@@]3([H])CC[C@]4([H])[C@H](C)CCC=C(C)C)[C@@]1(C)CC[C@H](O)C2
Status: approved, chemically balanced.
Cross-references: Reactome R-HSA-195690.4

Enzymes curated in Swiss-Prot (5 proteins, 5 organisms):
- Homo sapiens (Human): EBP, 3-beta-hydroxysteroid-Delta(8),Delta(7)-isomerase (Q15125; physiological direction left-to-right; experimental; PMID:8798407, PMID:9894009)
- Rattus norvegicus (Rat): Ebp, 3-beta-hydroxysteroid-Delta(8),Delta(7)-isomerase (Q9JJ46; physiological direction left-to-right; experimental; PMID:11171067)
- Cavia porcellus (Guinea pig): EBP, 3-beta-hydroxysteroid-Delta(8),Delta(7)-isomerase (Q60490; physiological direction left-to-right; by similarity)
- Dictyostelium discoideum (Social amoeba): ebp, Probable 3-beta-hydroxysteroid-Delta(8),Delta(7)-isomerase (Q55E32; physiological direction left-to-right; by similarity)
- Mus musculus (Mouse): Ebp, 3-beta-hydroxysteroid-Delta(8),Delta(7)-isomerase (P70245; physiological direction left-to-right; by similarity)

Literature: PMID:11171067, PMID:23583456, PMID:12133002, PMID:8798407, PMID:18459942
